Atr: innate immunity interactions
Curated in InnateDB. Organism: Mus musculus.

- Nbn, Mre11a, Rpa1 and Atr physically associate with Parp1 (physical association). chromatin immunoprecipitation assay, fibroblast, embryonic fibroblast cell line, PMID 22246237